Organism: Pseudomonas aeruginosa PAO1
Source: Abasy Atlas

Repressed targets (2):
- fpvI (PA2387), RNA polymerase sigma factor: strong evidence
- pvdS (PA2426), extracytoplasmic-function sigma-70 factor: strong evidence

Regulon: fpvR regulon
Regulator gene: PA2388, protein FpvR
